Pathway of a-factor biogenesis
Dual Roles for Ste24p in Yeast a-Factor Maturation: NH2-terminal Proteolysis and COOH-terminal CAAX Processing . Amy Tam, et al. J Cell Biol. 1998 Aug 10;142(3):635-649. PMC2148179, F1

Pathway of a-factor biogenesis. The a-factor precursor, biosynthetic intermediates, and components of the biogenesis machinery are shown. The biogenesis of a-factor is comprised of three stages, indicated at left: (a) COOH-terminal CAAX processing, (b) two sequential NH2-terminal proteolytic cleavages, and (c) export. The a-factor precursor (P0, top) consists of the mature, bioactive portion (black) flanked by an NH2-terminal extension (two shades of gray) and a COOH-terminal CAAX motif. Mature a-factor is a prenylated and carboxyl methylated dodecapeptide (M, bottom). The known a-factor biosynthetic intermediates that can be directly visualized by SDS-PAGE are designated P0, P1, P2, and M (). In this study, we present the previously undetected intermediate P0*. The cellular components that mediate COOH-terminal CAAX modification events (prenylation, AAX proteolysis, carboxyl methylation) are the Ram1p/Ram2p complex, Rce1p and Ste24p, and Ste14p, respectively (refer to text for more details). NH2-terminal processing involves two successive proteolytic steps. The first NH2-terminal cleavage step (P1→ P2) is mediated by Ste24p (as confirmed by this study), and the second step (P2→ M) requires Axl1p or Ste23p. The dual roles of Ste24p in COOH-terminal AAXing and the first NH2-terminal (P1→ P2) processing step is the subject of this study.

Possible Homo sapiens genes, matched automatically to the figure's text: SEMA6A, ZMPSTE24, MPEG1, CHN2, NKX2-1
